diphenyl methyl phosphate
Homo sapiens, Comparative Toxicogenomics Database, MeSH C001087

Diphenyl methyl phosphate results in increased expression of mRNA:
- CDKN1A, GADD45B, MDM2, TP53 (PMID 30981936)

Effects on cell and tissue processes:
- diphenyl methyl phosphate results in increased cellular response to DNA damage stimulus, in A549 Cells (PMID 30981936)
- diphenyl methyl phosphate results in increased DNA biosynthetic process, in A549 Cells (PMID 30981936)
- diphenyl methyl phosphate affects mitotic cell cycle, in A549 Cells (PMID 30981936)
- [diphenyl methyl phosphate affects mitotic cell cycle] which results in decreased mitotic S phase, in A549 Cells (PMID 30981936)
- diphenyl methyl phosphate results in increased reactive oxygen species biosynthetic process, in A549 Cells, Mitochondria (PMID 30981936)
- diphenyl methyl phosphate affects regulation of mitochondrial membrane potential, in A549 Cells, Mitochondria (PMID 30981936)
- diphenyl methyl phosphate results in increased superoxide anion generation, in A549 Cells, Mitochondria (PMID 30981936)
